Pathway figure: BNC1 acts on the CCL20 promoter to suppress the expression of CCL20 in GC cells
Paper: BNC1 inhibits the development and progression of gastric cancer by regulating the CCL20/JAK-STAT axis. Lixin Liu, et al. PeerJ. 2025;13(NA). PMC12121617, F7
Possible Homo sapiens genes, matched automatically to the figure's text: CCL20, CCR6, BNC1, STAT3, JAK2, BAX

Caption: CCL20 expression mediates the JAK-STAT signaling pathway, leading to the development and progression of GC cells. Created with BioRender.com
